Selenocysteinyl-tRNA(Sec) biosynthesis in Streptococcus pneumoniae serotype 19F (strain G54)

Class: Aminoacyl-tRNA biosynthesis

Sub-pathway: L-seryl-tRNA(Sec) from L-serine and tRNA(Sec)
Step 1 of 1: Serine--tRNA ligase, gene serS (SPG_0377), UniProt B5E7F2, EC 6.1.1.11
  tRNA(Ser) + L-serine + ATP = L-seryl-tRNA(Ser) + AMP + diphosphate + H(+) [RHEA:12292]
  tRNA(Sec) + L-serine + ATP = L-seryl-tRNA(Sec) + AMP + diphosphate + H(+) [RHEA:42580]
  Location: Cytoplasm
  Function: Catalyzes the attachment of serine to tRNA(Ser). Is also able to aminoacylate tRNA(Sec) with serine, to form the misacylated tRNA L-seryl-tRNA(Sec), which will be further converted into selenocysteinyl-tRNA(Sec).
  Evidence for the pathway: by sequence model
